Pathway figure: Anti-inflammatory mechanisms of agarwood endophytic fungal metabolites
Paper: Metabolites associated with endophytic fungi in agarwood: fungal compounds and host metabolites triggered by fungi. Tian-Jiao Ma, et al. Mycology. 2026 Feb 28;17(2). PMC13267045, F7

Caption: Anti-inflammatory mechanisms of agarwood endophytic fungal metabolites. Sesquiterpenes (pink), chromones (green), and other metabolites (purple) modulate inflammation through NF-κB, MAPK, JAK-STAT, NLRP3 inflammasome, and COX-2 pathways (highlighted in yellow). Blue nodes represent molecular targets regulated by these compounds
